Reaction: Apelin-13 (MNXM1105086) [side 1] = Apelin-13 (MNXM1105086) [side 2]
Mass and charge balanced. Transport between compartments.
Compounds:
- Apelin-13 (MNXM1105086; biggM:CE2917), C69H114N23O16S, charge 3, SMILES CSCC[C@@H](NC(=O)[C@H]1CCCN1C(=O)CNC(=O)[C@@H](CCCC[NH3+])NC(=O)[C@H](CC1=CN=CN1)NC(=O)[C@H](CO)NC(=O)[C@H](CC(C)C)NC(=O)[C@H](CCC[NH+]=C(N)N)NC(=O)[C@H]1CCCN1C(=O)[C@H](CCC[NH+]=C(N)N)NC(=O)[C@@H]([NH3+])CCC(N)=O)C(=O)N1CCC[C@H]1C(=O)N[C@H](CC1=CC=CC=C1)C(=O)[O-]

The same reaction in each source database:
- BiGG: Apelin-13 [model boundary] = Apelin-13 [extracellular]

Names: Apelin-13 exchange

Source identifiers: BiGG EX_CE2917_e
MetaNetX MNXR142867
